Pathway figure: Analyzing the Systems Biology Effects of COVID-19 mRNA Vaccines to Assess Their Safety and Putative Side Effects
Paper: Analyzing the Systems Biology Effects of COVID-19 mRNA Vaccines to Assess Their Safety and Putative Side Effects. Rima Hajjo, et al. Pathogens. 2022 Jul;11(7):743. PMC9320269, F4a
Automatic matches of the figure's words to Homo sapiens gene names (unchecked): SCGN, CECR, TLR1, TLR2, TLR3, TLR4, TLR5, TLR6, TLR7, TLR8, TLR9, TLR10, SLC26A3, HLA-DMA, HLA-C, SEMA6A, SARS1, SARS2, QRSL1, GATA1, GATA2, GATA3, GATA4, GATA5, GATA6, CTAA1, LNPEP, SERPINB6, HACD1, CAP1, SORBS1, BRD4, CAP2, IGKV3D-20, HLA-A, HLA-S, CD8A, CD8B, CD4, HLA-B, TRBV20OR9-2, TRA, TRB, TRD, TRG, LSAMP, LAMP3, VDAC1, TNFRSF10B, SOAT1, STAT1, STAT2, STAT3, STAT4, STAT6, STAT5A, STAT5B, JAK1, JAK2, JAK3, TYK2, CORT, IK, DYRK3, ITGA1, ITGA10, ITGA11, ITGA2, ITGA2B, ITGA3, ITGA4, ITGA5, ITGA6, ITGA7, ITGA8, ITGA9, ITGAD, ITGAE, ITGAL, ITGAM, ITGAV, ITGAX, PDCD1, RPL17, DMAP1, SMC3

Caption: COVID-19 immune dysregulation. (a) A node (or object) on the map could be a gene, protein or chemical compound. Query genes from experimental data which intersect with pathway objects are denoted by thermometers. Thermometer 1 represents DEGs in response to treatment with vaccine, applying thresholds of 5 and −5 on log2FC and FDR ≤ 0.05, respectively. Thermometer 2 represents DEGs in response to treatment with vaccine, applying thresholds of 2 and −2 on log2FC and FDR ≤ 0.05, respectively. (b) Direct interactions network map between DEGs enriching COVID-19 immune dysregulation pathways. Connections between network objects on the map are referred to as links (or edges). A link identifies an interaction or a logical relation between two nodes. The type of interaction or relation is reflected by an appropriate symbol placed in the middle of the link. B = binding; IE = influence on expression; TR = transcription regulation; red arrows = inhibition; green arrows = activation; grey arrows = unspecified action; light violet text box = normal process; pink text box = pathological processes; white text box with blue outline = notes; starred network objects = groups or complex processes; red thermometers on pathway map = network object is upregulated by vaccine; blue thermometers on pathway map = network object is downregulated by vaccine. The length of red and blue bars in the thermometers represent log2FC values (longer red bars represents larger upregulation of gene expression and longer blue bars represent larger downregulation of gene expression). Red circles on process network = network object is upregulated by vaccine; blue circles on process network = network object is downregulated by vaccine. Darker red circles indicate larger upregulation, darker red circles indicate larger downregulation.
